# Ribulose-phosphate 3-epimerase (rpe, UniProt Q6PBW9)

Organism: not recorded
EC: 5.1.3.1

## Reactions catalysed
Xylulose 5-phosphate <=> D-Ribulose 5-phosphate
D-Ribulose 5-phosphate <=> Xylulose 5-phosphate